GLP1R: pathway-derived functional interactions
Reactome functional interaction network. Organism: Homo sapiens.

- GLP1R is acted on by [catalysis, same complex, shared input] GCG, GNAS, GNB1, GNG2.
- GLP1R is acted on by [catalysis, shared input] ADORA2B.
- GLP1R is acted on by [expression control] SP1, SP3.